Organism: Prochlorococcus marinus (strain SARG / CCMP1375 / SS120)

Sub-pathway: (S)-tetrahydrodipicolinate from L-aspartate
Step 2 of 4: Aspartate-semialdehyde dehydrogenase, gene asd (Pro_1814), UniProt P49420, EC 1.2.1.11
  L-aspartate 4-semialdehyde + phosphate + NADP(+) = 4-phospho-L-aspartate + NADPH + H(+) [RHEA:24284]
  Function: Catalyzes the NADPH-dependent formation of L-aspartate-semialdehyde (L-ASA) by the reductive dephosphorylation of L-aspartyl-4-phosphate.
  Evidence for the pathway: by sequence model
Step 3 of 4: 4-hydroxy-tetrahydrodipicolinate synthase, gene dapA (Pro_1813), UniProt P49423, EC 4.3.3.7
  L-aspartate 4-semialdehyde + pyruvate = (2S,4S)-4-hydroxy-2,3,4,5-tetrahydrodipicolinate + H2O + H(+) [RHEA:34171]
  Location: Cytoplasm
  Evidence for the pathway: by sequence model
Step 4 of 4: 4-hydroxy-tetrahydrodipicolinate reductase, gene dapB (Pro_0904), UniProt Q7VC38, EC 1.17.1.8
  (S)-2,3,4,5-tetrahydrodipicolinate + NAD(+) + H2O = (2S,4S)-4-hydroxy-2,3,4,5-tetrahydrodipicolinate + NADH + H(+) [RHEA:35323]
  (S)-2,3,4,5-tetrahydrodipicolinate + NADP(+) + H2O = (2S,4S)-4-hydroxy-2,3,4,5-tetrahydrodipicolinate + NADPH + H(+) [RHEA:35331]
  Location: Cytoplasm
  Function: Catalyzes the conversion of 4-hydroxy-tetrahydrodipicolinate (HTPA) to tetrahydrodipicolinate.
  Evidence for the pathway: by sequence model

Sub-pathway: LL-2,6-diaminopimelate from (S)-tetrahydrodipicolinate (aminotransferase route)
Step 1 of 1: LL-diaminopimelate aminotransferase, gene dapL (Pro_1655), UniProt Q7VA14, EC 2.6.1.83
  (2S,6S)-2,6-diaminopimelate + 2-oxoglutarate = (S)-2,3,4,5-tetrahydrodipicolinate + L-glutamate + H2O + H(+) [RHEA:23988]
  Cofactors: pyridoxal 5'-phosphate
  Function: Involved in the synthesis of meso-diaminopimelate (m-DAP or DL-DAP), required for both lysine and peptidoglycan biosynthesis. Catalyzes the direct conversion of tetrahydrodipicolinate to LL-diaminopimelate.
  Evidence for the pathway: by sequence model

Pathway: L-lysine biosynthesis via DAP pathway (amino-acid biosynthesis) in Prochlorococcus marinus (strain SARG / CCMP1375 / SS120).
